Possible Homo sapiens genes, matched automatically to the figure's text: STAR, CYP11A1, CYP17A1, HSD17B2, HSD17B1, HSD3B2, CYP11B1, HSD11B2, HSD11B1, CYP19A1

Caption: The process of human steroidogenesis. Through a series of different chemical reactions, cholesterol can be converted into cortiocosterone/aldosterone, cortisol and sex hormones, respectively. The process is delicately regulated by various catalysts and signaling pathways. The arrows indicate the direction of the biosynthesis, catalyzed by different enzymes. Androgens such as androstenedione and testosterone can be converted into female sex hormones such as estrone and estradiol by CYP19A1. Dihydrotestosterone can be converted into androsterone through a series of different reactions with multiple catalysts involved, shown with “…” below the lowest arrow
Paper: The Pathophysiological Mechanism and Clinical Treatment of Polycystic Ovary Syndrome: A Molecular and Cellular Review of the Literature. Kai-Jung Chang, et al. Int J Mol Sci. 2024 Aug;25(16). PMC11354688, F5
Pathway figure: Process of human steroidogenesis
